CENPN (Homo sapiens): relations recorded in Comparative Toxicogenomics Database

CENPN is affected by 17beta-estradiol [PMID 16474171, 19167446]; 17beta-hydroxy-17-methylestra-4,9,11-trien-3-one [PMID 17010675]; 17beta-hydroxy-5alpha-androstan-3-one [PMID 29581250]; 2,3,7,8-tetrachlorodibenzodioxine [PMID 21570461, 22574217]; Dasatinib [PMID 20579391]; Enterolactone [PMID 19167446]; FR900359 [PMID 37730182]; Resveratrol [PMID 19167446, 23557933]; all-trans-retinoic acid [PMID 33167477]; aristolochic acid A [PMID 33212167]; benzo[a]pyrene [PMID 27901495]; benzo[a]pyrene diol epoxide I [PMID 20382639]; bisphenol A [PMID 16474171, 25181051, 26063408, 29275510, 30816183, 32156529 and 1 more]; coumestrol [PMID 19167446]; cyclosporin A [PMID 22147139, 25562108]; genistein [PMID 16474171]; hydralazine [PMID 17183730]; methyl methanesulfonate [PMID 23649840]; nickel atom [PMID 25583101]; paracetamol [PMID 22230336, 33387578]; perfluorooctanoic acid [PMID 36326898]; polychlorobiphenyl [PMID 16474171]; progesterone [PMID 18070364]; propanal [PMID 26079696]; sunitinib [PMID 31533062].
CENPN is affected by thimerosal [PMID 27188386]; valproic acid [PMID 17183730, 25979313, 27188386, 28001369]; vorinostat [PMID 27188386].